11-oxomiltiradiene (cpd39321) in ModelSEED biochemistry

formula C20H30O, charge 0; SMILES CC(C)c1cc(O)c2c(c1)CC[C@H]1C(C)(C)CCC[C@]21C; InChIKey GSLXKQMXLRRHAM-PXNSSMCTSA-N

Synonyms: (4bS,8aS)-2-isopropyl-4b,8,8-trimethyl-4b,5,6,7,8,8a,9,10-octahydrophenanthren-4(1H)-one; 11-keto-miltiradiene; abieta-8,12-dien-11-one

MetaCyc CPD-23298; ChEBI 167496

Formed in:
- 2 O2 + miltiradiene + 2 reduced [NADPH--hemoprotein reductase] <=> 3 H2O + 2 H+ + 11-oxomiltiradiene + 2 oxidized [NADPH--hemoprotein reductase] (rxn56169)
- 2 O2 + 2 Reduced flavin + miltiradiene <=> 3 H2O + 2 H+ + 2 Flavin + 11-oxomiltiradiene (rxn58977)